Curated chemical-gene interactions, Comparative Toxicogenomics Database
Organism: Gallus gallus

Effects on cell and tissue processes:
- the compound inhibits the reaction [VEGFAA protein results in increased positive regulation of angiogenesis], in Chorioallantoic Membrane, Blood Vessels (PMID 26341616)

Compound: Qingdai compound (MeSH C530990)
